MNXR154877: BIOMASS LIPIDS reduced

Reaction: 1000 1gLIPIDSr = 2.6232219828 1,2-diacyl-3-O-(beta-D-glucopyranosyl-(1->6)-O-beta-D-glucopyranosyl)-sn-glycerol + 10.9370901008 1,2-diacyl-sn-glycerol 3-phosphate (MRSA) + 21.2090493893 L-1-phosphatidyl-sn-glycerol (MRSA) + 2.36326444528 2-O-D-alanyl-1-O-phosphatidylglycerolysine
Not balanced or not checked.
Compounds:
- 1gLIPIDSr (MNXM1091667; biggM:1gLIPIDSr)
- 1,2-diacyl-3-O-(beta-D-glucopyranosyl-(1->6)-O-beta-D-glucopyranosyl)-sn-glycerol (MNXM1091754; biggM:3g12dgr_MRSA)
- 1,2-diacyl-sn-glycerol 3-phosphate (MRSA) (MNXM1092762; biggM:dag_MRSA)
- L-1-phosphatidyl-sn-glycerol (MRSA) (MNXM1093948; biggM:pg_MRSA)
- 2-O-D-alanyl-1-O-phosphatidylglycerolysine (MNXM1093952; biggM:pglys_MRSA)

The same reaction in each source database:
- BiGG BIOMASS_LIPIDS_reduced (BIOMASS LIPIDS reduced): 1gLIPIDSr = 0.0026232219828 1,2-diacyl-3-O-(beta-D-glucopyranosyl-(1->6)-O-beta-D-glucopyranosyl)-sn-glycerol + 0.0109370901008 1,2-diacyl-sn-glycerol 3-phosphate (MRSA) + 0.0212090493893 L-1-phosphatidyl-sn-glycerol (MRSA) + 0.00236326444528 2-O-D-alanyl-1-O-phosphatidylglycerolysine
